Automatic matches of the figure's words to Homo sapiens gene names (unchecked): PRKCZ, ITGB3, PRKCA

Caption: (A) Expression of IGF1R, ITGB3, and TIMP1 are in equilibrium in the presence of normal level of PRKCZ. (B) These same cells, when stimulated with IGF1, can decrease the expression of TIMP1. (C) Over-expression of PRKCZ increases either translation or stability of IGF1R, possibly leading to constitutive activation of IGF1 signalling cascade that results in transcriptional repression of ITGB3 and increase cell survival through proliferation. (D) Repression of ITGB3 in PRKCZ-expressing cells is dependent on IGF1R expression as IGF1R knockdown by siRNA derepresses its expression. (E) IGF1 stimulation activates negative feedback mechanism, leading to a decrease in IGF1R transcription; ITGB3 expression is derepressed. (F) In addition to IGF1R transcription suppressor, other signalling pathway downstream of IGF1 cascade, such as PI3K/AKT, may be activated to derepress the expression of ITGB3.
Paper: Atypical Protein Kinase C Zeta: Potential Player in Cell Survival and Cell Migration of Ovarian Cancer. Kelly K. Y. Seto, et al. PLoS One. 2015;10(4):e0123528. PMC4397019, F7
Pathway figure: Atypical Protein Kinase C Zeta: Potential Player in Cell Survival and Cell Migration of Ovarian Cancer
